Relations of Homo sapiens LINC02274 in Comparative Toxicogenomics Database, through Pathway Commons

LINC02274 is affected by aristolochic acid A [PMID 33212167].